Reaction: NADH + H(+) + fluorene + O2 = (+)-(3S,4R)-3,4-dihydroxy-3,4-dihydrofluorene + NAD(+)
Mass and charge balanced.
Compounds:
- NADH (MNXM10; chebi:57945), C21H27N7O14P2, charge -2, SMILES NC(=O)C1=CN([C@@H]2O[C@H](COP(=O)([O-])OP(=O)([O-])OC[C@H]3O[C@@H](N4C=NC5=C4N=CN=C5N)[C@H](O)[C@@H]3O)[C@@H](O)[C@H]2O)C=CC1
- H(+) (MNXM1; mnx:PROTON), H, charge 1, SMILES [H+]
- fluorene (MNXM2827; chebi:28266), C13H10, charge 0, SMILES C1=CC=C2C(=C1)CC1=CC=CC=C12
- O2 (MNXM735438; chebi:15379), O2, charge 0, SMILES O=O
- (+)-(3S,4R)-3,4-dihydroxy-3,4-dihydrofluorene (MNXM5338; chebi:28234), C13H12O2, charge 0, SMILES O[C@@H]1C2=C(C=C[C@@H]1O)CC1=CC=CC=C12
- NAD(+) (MNXM8; chebi:57540), C21H26N7O14P2, charge -1, SMILES NC(=O)C1=CC=C[N+]([C@@H]2O[C@H](COP(=O)([O-])OP(=O)([O-])OC[C@H]3O[C@@H](N4C=NC5=C4N=CN=C5N)[C@H](O)[C@@H]3O)[C@@H](O)[C@H]2O)=C1

The same reaction in each source database:
- KEGG: Fluorene + Oxygen + NADH + H+ <=> (+)-(3S,4R)-cis-3,4-Dihydroxy-3,4-dihydrofluorene + NAD+
- MetaCyc: fluorene + dioxygen + NADH + H+ => (+)-(3S,4R)-cis-3,4-dihydroxy-3,4-dihydrofluorene + NAD+
- ModelSEED: NADH + O2 + H+ + Fluorene = NAD + (+)-(1R,2S)-cis-3,4-Dihydroxy-3,4-dihyd

Names: R05423; naphthalene 1,2-dioxygenase
EC numbers: 1.14.12; 1.14.12.12 (naphthalene 1,2-dioxygenase)
Source identifiers: KEGG R05423, MetaCyc RXN-2482, ModelSEED rxn11655
MetaNetX MNXR109571
